Pathway: L-leucine biosynthesis
Organism: Caulobacter vibrioides (strain NA1000 / CB15N) (Caulobacter crescentus)

Class: Amino-acid biosynthesis

Sub-pathway: L-leucine from 3-methyl-2-oxobutanoate
Step 1 of 4: 2-isopropylmalate synthase, gene leuA (CCNA_01610), UniProt B8H607, EC 2.3.3.13
  3-methyl-2-oxobutanoate + acetyl-CoA + H2O = (2S)-2-isopropylmalate + CoA + H(+) [RHEA:21524]
  Cofactors: Mn(2+)
  Location: Cytoplasm
  Function: Catalyzes the condensation of the acetyl group of acetyl-CoA with 3-methyl-2-oxobutanoate (2-ketoisovalerate) to form 3-carboxy-3-hydroxy-4-methylpentanoate (2-isopropylmalate).
  Evidence for the pathway: by sequence model
Step 2 of 4: 3-isopropylmalate dehydratase large subunit, gene leuC (CCNA_00196), UniProt B8GY66, EC 4.2.1.33
  (2R,3S)-3-isopropylmalate = (2S)-2-isopropylmalate [RHEA:32287]
  Cofactors: [4Fe-4S] cluster
  Evidence for the pathway: by sequence model
Step 2 of 4: 3-isopropylmalate dehydratase small subunit, gene leuD (CCNA_00195), UniProt B8GY65, EC 4.2.1.33
  (2R,3S)-3-isopropylmalate = (2S)-2-isopropylmalate [RHEA:32287]
  Evidence for the pathway: by sequence model
